# CCNA2 (cyclin A2)

Organism: Homo sapiens
Source: iPTMnet

Substrates (phosphorylation sites) (1):
- BTG1 (BTG anti-proliferation factor 1): T158 (HPRD); PMID 9820826
